Curated chemical-gene interactions, Comparative Toxicogenomics Database
Organism: Bos taurus

The compound results in increased phosphorylation of protein:
- MAPK1, MAPK3 (PMID 16256120)

The compound results in decreased phosphorylation of protein:
- NOS3 (PMID 16256120)

The compound results in increased expression of protein:
- NOS3 (PMID 14751809)

Interactions in context:
- 2-(4-morpholinyl)-8-phenyl-4H-1-benzopyran-4-one inhibits the reaction [the compound results in increased expression of NOS3 protein] (PMID 16256120)
- 2-(4-morpholinyl)-8-phenyl-4H-1-benzopyran-4-one inhibits the reaction [the compound results in increased phosphorylation of NOS3 protein] (PMID 16256120)
- Apigenin inhibits the reaction [the compound results in increased expression of NOS3 protein] (PMID 16256120)
- Apigenin inhibits the reaction [the compound results in increased phosphorylation of NOS3 protein] (PMID 16256120)
- the compound results in increased expression of and results in increased activity of and results in increased phosphorylation of NOS3 protein (PMID 16256120)
- [the compound results in increased expression of and results in increased activity of and results in increased phosphorylation of NOS3 protein] which results in increased chemical synthesis of Nitric Oxide (PMID 16256120)
- the compound results in increased expression of and results in increased phosphorylation of NOS3 protein (PMID 16842672)
- the compound results in increased expression of and results in increased stability of NOS3 mRNA (PMID 16256120, 16842672)
- MK-886 inhibits the reaction [the compound results in increased phosphorylation of NOS3 protein] (PMID 16256120)
- PPARA protein affects the reaction [the compound results in increased expression of NOS3 mRNA] (PMID 16842672)
- PPARA protein affects the reaction [the compound results in increased expression of NOS3 protein] (PMID 16842672)

Compound: Bezafibrate (MeSH D001629)
